MNXR109085: (2S)-2-methylacyl-CoA 2-epimerase

Reaction: a (2R)-2-methylacyl-CoA = a (2S)-2-methylacyl-CoA
Not balanced or not checked.
Compounds:
- a (2R)-2-methylacyl-CoA (MNXM4911; chebi:57313), C24H35N7O17P3S*, charge -4, SMILES [*][C@@H](C)C(=O)SCCNC(=O)CCNC(=O)[C@H](O)C(C)(C)COP(=O)([O-])OP(=O)([O-])OC[C@H]1O[C@@H](N2C=NC3=C2N=CN=C3N)[C@H](O)[C@@H]1OP(=O)([O-])[O-]
- a (2S)-2-methylacyl-CoA (MNXM4914; chebi:57314), C24H35N7O17P3S*, charge -4, SMILES [*][C@H](C)C(=O)SCCNC(=O)CCNC(=O)[C@H](O)C(C)(C)COP(=O)([O-])OP(=O)([O-])OC[C@H]1O[C@@H](N2C=NC3=C2N=CN=C3N)[C@H](O)[C@@H]1OP(=O)([O-])[O-]
EC numbers: 5.1.99.4 (alpha-methylacyl-CoA racemase)

The same reaction in each source database:
- KEGG R04729 ((2S)-2-methylacyl-CoA 2-epimerase): (2S)-2-Methylacyl-CoA <=> (2R)-2-Methylacyl-CoA
- MetaCyc 5.1.99.4-RXN: a (2S)-2-methylacyl-CoA <=> a (2R)-2-methylacyl-CoA
- Rhea 12657: a (2S)-2-methylacyl-CoA = a (2R)-2-methylacyl-CoA
- ModelSEED rxn06774 ((2S)-2-Methylacyl-CoA 2-epimerase; R04729): (2S)-2-Methylacyl-CoA = (2R)-2-Methylacyl-CoA
